Organism: Homo sapiens
Modification: acetylation

Substrates and sites (the sources may list a subunit or partner of the modifying enzyme):
H3-3B: Lys10 [SIGNOR; PMID 34811519]; Lys15 [SIGNOR; PMID 34811519]
H3-4: Lys10 [SIGNOR; PMID 34811519]; Lys15 [SIGNOR; PMID 34811519]
H3-5: Lys10 [SIGNOR; PMID 34811519]; Lys15 [SIGNOR; PMID 34811519]
H3-7: Lys10 [SIGNOR; PMID 34811519]; Lys15 [SIGNOR; PMID 34811519]
H3C13: Lys10 [SIGNOR; PMID 34811519]; Lys15 [SIGNOR; PMID 34811519]
H3C3: Lys10 [SIGNOR; PMID 34811519]; Lys15 [SIGNOR; PMID 34811519]
H3Y1: Lys10 [SIGNOR; PMID 34811519]
H3Y2: Lys10 [SIGNOR; PMID 34811519]
IRF7: Lys92 [HPRD, dbPTM; PMID 12374802]; Lys105 [HPRD; PMID 12374802]

Enzyme: KAT2A
Protein name: Histone acetyltransferase KAT2A